Pathway: N-acetylneuraminate degradation
Organism: Staphylococcus aureus (strain COL)

Class: Amino-sugar metabolism

Sub-pathway: D-fructose 6-phosphate from N-acetylneuraminate
Step 1 of 5: N-acetylneuraminate lyase, gene nanA (SACOL0312), UniProt Q5HJ53, EC 4.1.3.3
  aceneuramate = aldehydo-N-acetyl-D-mannosamine + pyruvate [RHEA:23296]
  Location: Cytoplasm
  Evidence for the pathway: by sequence model
Step 3 of 5: N-acetylmannosamine-6-phosphate 2-epimerase, gene nanE (SACOL0315), UniProt Q5HJ50, EC 5.1.3.9
  an N-acyl-D-mannosamine 6-phosphate => an N-acyl-D-glucosamine 6-phosphate [RHEA:23932]
  aldehydo-N-acetyl-D-mannosamine 6-phosphate => N-acetyl-D-glucosamine 6-phosphate [RHEA:25257]
  Function: Epimerase involved in the degradation of sialic acid. Converts N-acetylmannosamine-6-phosphate (ManNAc-6-P) to N-acetylglucosamine-6-phosphate (GlcNAc-6-P).
  Evidence for the pathway: by sequence model
Step 5 of 5: Glucosamine-6-phosphate deaminase, gene nagB (SACOL0616), UniProt Q5HIA6, EC 3.5.99.6
  alpha-D-glucosamine 6-phosphate + H2O = beta-D-fructose 6-phosphate + NH4(+) [RHEA:12172]
  Evidence for the pathway: by sequence model
